Protoheme biosynthesis in Campylobacter jejuni subsp. jejuni serotype O:6 (strain 81116 / NCTC 11828)

Class: Porphyrin-containing compound metabolism

Sub-pathway: protoheme from protoporphyrin-IX
Step 1 of 1: Ferrochelatase, gene hemH (C8J_0467), UniProt A8FKS9, EC 4.98.1.1
  heme b + 2 H(+) = protoporphyrin IX + Fe(2+) [RHEA:22584]
  Location: Cytoplasm
  Evidence for the pathway: by sequence model
